Organism: Chlamydomonas reinhardtii (Chlamydomonas smithii)

Sub-pathway: L-methionine from L-homocysteine (MetE route)
Step 1 of 1: 5-methyltetrahydropteroyltriglutamate--homocysteine methyltransferase, UniProt Q39586, EC 2.1.1.14
  5-methyltetrahydropteroyltri-L-glutamate + L-homocysteine = tetrahydropteroyltri-L-glutamate + L-methionine [RHEA:21196]
  Cofactors: Zn(2+)

Pathway: L-methionine biosynthesis via de novo pathway (amino-acid biosynthesis) in Chlamydomonas reinhardtii (Chlamydomonas smithii).
